Regulatory module: Module M82: translation
Species: Bacillus subtilis subsp. subtilis str. 168
Database: Abasy Atlas
Enriched processes: translation (GO:0006412, q = 5.1e-03); ribosome biogenesis (GO:0042254, q = 2.1e-02)
Method: natural decomposition of the regulatory network into locally independent modules

Genes:
- rplJ: 50S ribosomal protein L10
- rplL: 50S ribosomal protein L7/L12
